Relations of Homo sapiens NDUFS8 in Comparative Toxicogenomics Database, through Pathway Commons

NDUFS8 is affected by 5-aza-2'-deoxycytidine [PMID 20231622]; N-methyl-4-phenylpyridinium [PMID 24810058]; all-trans-retinoic acid [PMID 17218384]; bisphenol A [PMID 34186270, 37567409, 38021376]; chloropicrin [PMID 26352163]; cobalt dichloride [PMID 19376846]; coumestrol [PMID 19167446]; cyclosporin A [PMID 27989131]; formaldehyde [PMID 23649840]; isotretinoin [PMID 20436886]; ivermectin [PMID 32959892]; lipopolysaccharide [PMID 31059760]; niclosamide [PMID 22576131]; ozone [PMID 35430440]; paracetamol [PMID 25704631, 31059760, 33387578]; rotenone [PMID 18191903]; temozolomide [PMID 31758290]; valproic acid [PMID 23179753, 27188386, 29154799]; vorinostat [PMID 17593366].